AMD 070
KEGG compound C20266

## Properties
Formula: C21H27N5
Exact mass: 349.2266
Mol weight: 349.47

## Pathways
Anti-HIV agents (map07053)

## Comment
Same as: D11510

## Cross-references
CAS: 558447-26-0
PubChem: 163312006
